# aminopeptidase Ey
EC 3.4.11.20
Class: Hydrolases > Acting on peptide bonds (peptidases) > Aminopeptidases

[Reaction]
Differs from other aminopeptidases in broad specificity for amino acids in the P1 position and the ability to hydrolyse peptides of four or five residues that contain Pro in the P1' position

[Comment]
A zinc glycoprotein in peptidase family M1 (membrane alanyl aminopeptidase family), composed of two 150 kDa subunits. From the plasma fraction of hen egg yolk

[History]
EC 3.4.11.20 created 1995

[References]
Ichishima E et al. Soluble and bound forms of aminopeptidase in hens egg-yolk. Agric Biol Chem 53:1867-1872 (1989)
Tanaka T and Ichishima E. Substrate specificity of aminopeptidase Ey from hen's (Gallus domesticus) egg yolk. Comp Biochem Physiol B 105:105-10 (1993) PMID:7684960
Tanaka T and Ichishima E. Molecular properties of aminopeptidase Ey as a zinc-metalloenzyme. Int J Biochem 25:1681-8 (1993) PMID:8288037
